NR0B2 (Homo sapiens): relations recorded in PhosphoSitePlus

NR0B2 has its phosphorylation controlled by PRKCZ [PMID 23824184].